Ortholog: ubiquitin carboxyl-terminal hydrolase 4/11
KEGG ortholog K11835
Symbol: USP4_11, UBP12
EC: 3.4.19.12

Functional classification
* KEGG Orthology (KO) > Brite Hierarchies > Protein families: metabolism > Peptidases and inhibitors
* KEGG Orthology (KO) > Brite Hierarchies > Protein families: genetic information processing > Ubiquitin system
* Enzymes > 3. Hydrolases > 3.4  Acting on peptide bonds (peptidases) > 3.4.19  Omega peptidases > 3.4.19.12  ubiquitinyl hydrolase 1
* Peptidases and inhibitors > Cysteine peptidases > Family C19: ubiquitin-specific protease family
* Ubiquitin system > Deubiquitinating enzyme (DUB) > Ubiquitin-specific proteases (UBPs) > UBP/USP

Genes in model organisms
* Homo sapiens (human): USP4, USP11
* Mus musculus (house mouse): Usp4, Usp11
* Caenorhabditis elegans (nematode): usp-4
* Saccharomyces cerevisiae (budding yeast): UBP12
* Rattus norvegicus (rat): Usp4, Usp11
* Danio rerio (zebrafish): usp4, usp11
* Schizosaccharomyces pombe (fission yeast): ubp12, ubp1

Cross-references
* GO: 0004843

References
* Milojevic T et al. The ubiquitin-specific protease Usp4 regulates the cell surface level of the A2A receptor. Mol Pharmacol 69:1083-94 (2006) PMID:16339847
